o,p'-DDT
Oryzias latipes, Comparative Toxicogenomics Database, MeSH C016340

O,p'-DDT results in increased expression of mRNA:
- 1-SF, CCNB1, CCNB2, ESR2, FOXA2, HOXA2, IGFBP2, KFH-G, OL-VIT1, VIT-6 (PMID 20686349)
- ERB2, ESR1 (PMID 21145966)
- CYP19A1B (PMID 15876529)

O,p'-DDT results in increased activity of protein:
- CYP19A1B (PMID 15876529)

Interactions in context:
- Fadrozole inhibits the reaction [o,p'-DDT results in increased activity of CYP19A1B protein] (PMID 16581536)
- tributyltin inhibits the reaction [o,p'-DDT results in increased activity of CYP19A1B protein] (PMID 16581536)
